MNXR160518: Monofunctional peptidoglycan glycosyltransferase

Reaction: PMF (MNXM01) [side 1] + undecaprenyl diphosphate (MNXM1364680) [side 2] + Peptide (MNXM729068) [side 2] = PMF (MNXM01) [side 2] + 2 Peptidoglycan monomer: ditrans,octacis-undecaprenyldiphospho-N-acetyl-(N-acetylglucosaminyl)muramoyl-L-alanyl-gamma-D-isoglutaminyl-L-lysyl-(glycyl)5-D-alanyl-D-alanine (MNXM1093936) [side 2]
Not balanced or not checked. Transport between compartments.

The same reaction in each source database:
- BiGG PEPG (Monofunctional peptidoglycan glycosyltransferase): H+ [cytosol] + Peptide C2H4NO2RC2H2NOR [w] + Undecaprenyl diphosphate [w] = 2 Peptidoglycan monomer: ditrans,octacis-undecaprenyldiphospho-N-acetyl-(N-acetylglucosaminyl)muramoyl-L-alanyl-gamma-D-isoglutaminyl-L-lysyl-(glycyl)5-D-alanyl-D-alanine [w]
